EFNA1: pathway-derived functional interactions
Reactome functional interaction network. Organism: Homo sapiens.

- EFNA1 acts on [activation] ARF6, ARHGAP35, BCAR1, CBL, PTK2, RAC1, RHOA.
- EFNA1 is acted on by [activation, same complex, same reaction, shared input] SRC.
- EFNA1 is acted on by [activation, same reaction] BLK, FGR, FYN, HCK, LCK, LYN, YES1.
- EFNA1 is acted on by [activation] CDH1, CTNNA1, CTNNB1, CTNND1.
- EFNA1 is acted on by [expression control] EP300, FOXA1, FOXA2, JUND, RXRA, STAT3, TFAP2A, TFAP2C.
- EFNA1 is functionally linked, without direction, to [same complex, same reaction, shared input] GIT1.
- EFNA1 is functionally linked, without direction, to [same complex, shared input] ACP1, ARHGEF15, EPHA1, EPHA10, EPHA2, EPHA3, EPHA4, EPHA5, EPHA6, EPHA7, EPHA8, GRB2, NCK1, NGEF, PIK3CA, PIK3R1, SHC1, TIAM1, VAV2, VAV3.
- EFNA1 is functionally linked, without direction, to [same complex] ADAM10.
- EFNA1 is functionally linked, without direction, to [shared input] EFNA2, EFNA3, EFNA4, EFNA5, EFNB1, EFNB2, EFNB3, EPHB1, EPHB2, EPHB3, EPHB4, EPHB6.